Il5 (MGI:MGI:96557)
Organism: Mus musculus
Type: Gene Ontology causal activity model

Annotated activities:
- Il5 has cytokine activity; occurs in B cell [direct assay: PMID 10872802]
- Il5 acts causally upstream of or within positive regulation of peptidyl-tyrosine phosphorylation [direct assay: PMID 10872802]
Other statements:
- Il5 (located in extracellular region (part of serum)) [direct assay: PMID 16275384]
- Il5 (located in extracellular region) [direct assay: PMID 18997793]